# COPII coat assembly protein SEC16
KEGG ortholog K20353
Symbol: SEC16

## Functional classification
* KEGG Orthology (KO) > Brite Hierarchies > Protein families: genetic information processing > Membrane trafficking
* Membrane trafficking > Endoplasmic reticulum (ER) - Golgi transport > Forward pathways > Coat protein complex II (COP-II)

## Genes in model organisms
* Homo sapiens (human): CRYZL2P-SEC16B, SEC16B, SEC16A
* Mus musculus (house mouse): Sec16a, Sec16b
* Drosophila melanogaster (fruit fly): Sec16
* Caenorhabditis elegans (nematode): sec-16A.2
* Saccharomyces cerevisiae (budding yeast): SEC16
* Arabidopsis thaliana (thale cress): AT5G47480, AT5G47490
* Rattus norvegicus (rat): Sec16a, Sec16b
* Danio rerio (zebrafish): sec16b, sec16a
* Schizosaccharomyces pombe (fission yeast): sec16
* Oryza sativa japonica (Japanese rice): 4328009, 4339861

## References
* Bhattacharyya D and Glick BS. Two mammalian Sec16 homologues have nonredundant functions in endoplasmic reticulum (ER) export and transitional ER organization. Mol Biol Cell 18:839-49 (2007) doi:10.1091/mbc.E06-08-0707
* Espenshade P et al. Yeast SEC16 gene encodes a multidomain vesicle coat protein that interacts with Sec23p. J Cell Biol 131:311-24 (1995) PMID:7593161
